POLR2I: pathway-derived functional interactions
Reactome functional interaction network. Organism: Homo sapiens.

- POLR2I acts on [catalysis, same complex, shared input] ACIN1, AQR, BCAS2, BUD13, BUD31, C9ORF78, CACTIN, CASC3, CCAR1, CCDC12, CDC40, CDC5L, CHERP, CRNKL1, CTNNBL1, CWC15, CWC22, CWC25, CWC27, DDX41, DDX42, DDX46, DHX16, DHX35, DHX38, DHX8, DNAJC8, EIF4A3, ELL2, ELL3, FAM32A, FAM50A, GPATCH1, GPKOW, GTF2A1, GTF2A2, GTF2B, GTF2E1, GTF2E2, HSPA8, ICE1, ICE2, INTS1, INTS10, INTS11, INTS12, INTS13, INTS14, INTS2, INTS3, INTS4, INTS5, INTS6, INTS7, INTS8, INTS9, ISY1, LENG1, MAGOH, MAGOHB, MFAP1, NABP1, NABP2, NKAP, NSRP1, PHF5A, PLRG1, PNN, PPIE, PPIG, PPIL1, PPIL2, PPIL3, PPIL4, PPP1R8, PPWD1, PRCC, PRKRIP1, PRPF18, PRPF19, PRPF38A, PUF60, RBM17, RBM22, RBM5, RBM8A, RBMX2, RNF113A, RNPS1, RPS27A, SAP18, SDE2, SF3A1, SF3A2, SF3A3, SF3B1, SF3B2, SF3B3, SF3B4, SF3B5, SF3B6, SLU7, SMNDC1, SNIP1, SNRPA1, SNRPB2, SNRPN, SNW1, STEEP1, SYF2, TAF1, TAF10, TAF11, TAF12, TAF13, TAF15, TAF1L, TAF2, TAF3, TAF4, TAF4B, TAF5, TAF6, TAF7, TAF9, TAF9B, TBP, TCERG1, U2SURP, UBA52, UBB, UBC, UBL5, UPF3B, WBP4, WDR70, XAB2, YJU2, ZC3H8, ZMAT2, ZNF830.
- POLR2I acts on [catalysis, shared input] CWF19L2, GCFC2, TFIP11.
- POLR2I acts on and is acted on by [activation, catalysis, same complex, shared input] ELL.
- POLR2I acts on and is acted on by [catalysis, same complex, same reaction, shared input] POLR2A, POLR2B, POLR2C, POLR2D, POLR2E, POLR2F, POLR2G, POLR2H, POLR2J, POLR2K, POLR2L.
- POLR2I acts on and is acted on by [catalysis, same complex, shared input] CCNH, CDK7, DHX15, ERCC2, ERCC3, GTF2F1, GTF2F2, GTF2H1, GTF2H2, GTF2H3, GTF2H4, GTF2H5, MNAT1, PQBP1, SNRPB, SNRPD1, SNRPD2, SNRPD3, SNRPE, SNRPF, SNRPG, WBP11.
- POLR2I acts on and is inhibited (-) by [activation, inhibition, same complex, same reaction, shared input] EGR2.
- POLR2I acts on and is inhibited (-) by [activation, inhibition] HOXB3.
- POLR2I is acted on by [activation, same complex, shared input] SUPT4H1, SUPT5H.
- POLR2I is acted on by [activation, same complex] PCF11.
- POLR2I is acted on by [activation] HOXA1, MYBL1, SSU72.
- POLR2I is acted on by [catalysis, same complex, same reaction, shared input] ASH2L, DPY30, KDM6A, KMT2C, KMT2D, NCOA6, PAGR1, PAXIP1, RBBP5, WDR5.
- POLR2I is acted on by [catalysis, same complex, shared input] CCNK, CCNT1, CCNT2, CDK9, CTDP1.
- POLR2I is acted on by [catalysis] LIG1, LIG3, METTL14, METTL3, WTAP, XRCC1.
- POLR2I is functionally linked, without direction, to [activation, inhibition, same complex, shared input] ESRP1, ESRP2, HNRNPA1, HNRNPF, HNRNPH1, HNRNPM, PTBP1, RBFOX2, TIA1, TIAL1.
- POLR2I is functionally linked, without direction, to [same complex, same reaction, shared input] EP300, H3C1, H3C15, HOXB1, MEIS1, NCOA3, PBX1, PKNOX1, RARA, RARG, RXRA.
- POLR2I is functionally linked, without direction, to [same complex, shared input] AFF4, AGO1, AGO2, ALYREF, CDC73, CDK12, CREBBP, CTCF, CTR9, CUL4A, CUL4B, DDB1, DDX23, DDX39B, DDX5, DHX9, EAF1, EAF2, EFTUD2, ELOA, ELOA2, ELOB, ELOC, ERCC1, ERCC4, ERCC5, ERCC6, ERCC8, ESR1, FUS, HNRNPA2B1, HNRNPA3, HNRNPC, HNRNPD, HNRNPH2, HNRNPK, HNRNPL, HNRNPR, HNRNPU, HTATSF1, IK, IWS1, LEO1, LSM2, LSM3, LSM4, LSM5, LSM6, LSM7, LSM8, LUC7L3, MAFB, MLLT1, MLLT3, MTREX, NCBP1, NCBP2, NELFA, NELFB, NELFCD, NELFE, PAF1, PAX6, PCBP1, PCBP2, PCNA, PDCD7, PHAX, POLD1, POLD2, POLD3, POLD4, POLK, POU2F1, POU2F2, PPIH, PRP4K, PRPF3, PRPF31, PRPF4, PRPF40A, PRPF6, PRPF8, RARB, RBM10, RBM25, RBM39, RBM42, RBM7, RBMX, RBX1, RFC1, RFC2, RFC3, RFC4, RFC5, RNGTT, RNMT, RNPC3, RPA1, RPA2, RPA3, RPAP2, RPRD1A, RPRD1B, RPRD2, RTF1, SART1, SF1, SKIC8, SMU1, SNAPC1, SNAPC2, SNAPC3, SNAPC4, SNAPC5, SNRNP200, SNRNP25, SNRNP27, SNRNP35, SNRNP40, SNRNP48, SNRNP70, SNRPA, SNRPC, SNU13, SP1, SRRM1, SRRM2, SRRT, SRSF1, SRSF10, SRSF11, SRSF12, SRSF2, SRSF3, SRSF4, SRSF5, SRSF6, SRSF7, SRSF8, SRSF9, SSRP1, SUGP1, SUPT16H, SUPT6H, TAF8, TCEA1, TRA2B, TXNL4A.
- POLR2I is functionally linked, without direction, to [same complex, shared input] U2AF1, U2AF1L4, U2AF2, USP39, USP7, UVSSA, XPA, YBX1, YY1, ZCRB1, ZMAT5, ZNF143, ZRSR2.
- POLR2I is functionally linked, without direction, to [same complex] CD2BP2, CLP1, CPSF1, CPSF2, CPSF3, CPSF4, CPSF6, CPSF7, CSTF1, CSTF2, CSTF2T, CSTF3, ELAVL1, ELAVL2, FIP1L1, HNRNPA0, HNRNPUL1, JUN, NUDT21, PABPN1, PAPOLA, SYMPK, WDR33.
- POLR2I is functionally linked, without direction, to [same reaction] CNOT6, CNOT9, PIAS2, ZNF335.
- POLR2I is functionally linked, without direction, to [shared input] AJUBA, COPS2, COPS3, COPS4, COPS5, COPS6, COPS7A, COPS7B, COPS8, EED, EZH2, GPS1, HDAC3, NCOR1, PCGF2, RBBP4, RBBP7, SUZ12.
- POLR2I is inhibited by (-) [inhibition, same complex, same reaction, shared input] H3-3A, H4C1.
- POLR2I is inhibited by (-) [inhibition] ACD, ATRX, DAXX, POT1, TERF1, TERF2, TERF2IP, TINF2.